Enzyme: beta-1,2-mannooligosaccharide synthase
EC 2.4.1.374
Class: Transferases > Glycosyltransferases > Hexosyltransferases
Systematic name: GDP-alpha-D-mannose:(1->2)-beta-D-mannan mannosyltransferase (configuration-inverting)
Also called: MTP1 (gene name); MTP2 (gene name)

Reaction
* GDP-alpha-D-mannose + [(1->2)-beta-D-mannosyl]n = GDP + [(1->2)-beta-D-mannosyl]n+1

Reactions in KEGG
* GDP-mannose + 1,2-beta-Oligomannan(n) <=> GDP + 1,2-beta-Oligomannan(n+1) (R12529)

Substrates
* GDP-alpha-D-mannose; [(1->2)-beta-D-mannosyl]n

Products
* GDP; [(1->2)-beta-D-mannosyl]n+1

Comment
* The enzyme, characterized from Leishmania parasites, is involved in synthesis of mannogen, a beta-(1->2)-mannan oligosaccharide used by the organisms as a carbohydrate reserve.

Orthologs
* beta-1,2-mannooligosaccharide synthase (MTP1_2, K23982)

History
* EC 2.4.1.374 created 2019

References
* Sernee MF et al. A Family of Dual-Activity Glycosyltransferase-Phosphorylases Mediates Mannogen Turnover and Virulence in Leishmania Parasites. Cell Host Microbe 26:385-399.e9 (2019) PMID:31513773
